MNXR132578: trypanothione synthase

Reaction: Enzyme-ATP-Glutathione-Spermidine complex (MNXM163370) = Enzyme-Glutathione-Spermidine complex (MNXM163805) + ATP (MNXM3)
Not balanced or not checked.
Compounds:
- Enzyme-ATP-Glutathione-Spermidine complex (MNXM163370; sabiorkM:29806)
- Enzyme-Glutathione-Spermidine complex (MNXM163805; sabiorkM:29807)
- ATP (MNXM3; chebi:30616), C10H12N5O13P3, charge -4, SMILES NC1=NC=NC2=C1N=CN2[C@@H]1O[C@H](COP(=O)([O-])OP(=O)([O-])OP(=O)([O-])[O-])[C@@H](O)[C@H]1O
EC numbers: 6.3.1.9 (trypanothione synthase)

The same reaction in each source database:
- SABIO-RK 14050: ATP + Enzyme-Glutathione-Spermidine complex = Enzyme-ATP-Glutathione-Spermidine complex
